MNXR163888: 3-(phenyl)propanoate:electron-transfer flavoprotein 2,3-oxidoreductase

Reaction: (E)-cinnamate + Reduced electron-transferring flavoprotein = 3-phenylpropanoate + Electron-transferring flavoprotein
Not balanced or not checked.
EC numbers: 1.3.8.15 (3-(aryl)acrylate reductase)

The same reaction in each source database:
- KEGG R12535 (3-(phenyl)propanoate:electron-transfer flavoprotein 2,3-oxidoreductase): Phenylpropanoate + Electron-transferring flavoprotein <=> trans-Cinnamate + Reduced electron-transferring flavoprotein
